(2E,6E)-farnesyl diphosphate + H2O = (-)-delta-cadinol + diphosphate
Rhea reaction RHEA:69448

Left side:
- (2E,6E)-farnesyl diphosphate [2-trans,6-trans-farnesyl diphosphate(3−)]: CHEBI:175763; formula C15H25O7P2, charge -3; SMILES CC(C)=CCC/C(C)=C/CC/C(C)=C/COP(=O)([O-])OP(=O)([O-])[O-]
- H2O [water]: CHEBI:15377; formula H2O, charge 0; SMILES O
Right side:
- (-)-delta-cadinol [(−)-δ-cadinol]: CHEBI:156223; formula C15H26O, charge 0; SMILES CC1=C[C@H]2[C@H](C(C)C)CC[C@@](C)(O)[C@H]2CC1
- diphosphate [diphosphate(3−)]: CHEBI:33019; formula HO7P2, charge -3; SMILES O=P([O-])([O-])OP(=O)([O-])O
Reaction SMILES (left to right): CC(C)=CCC/C(C)=C/CC/C(C)=C/COP(=O)([O-])OP(=O)([O-])[O-].[H]O[H]>>[H][C@]12CCC(C)=C[C@@]1([H])[C@H](C(C)C)CC[C@@]2(C)O.O=P([O-])([O-])OP(=O)([O-])O
Status: approved, chemically balanced.

Enzymes curated in Swiss-Prot (1 proteins, 1 organisms):
- Piper nigrum (Black pepper): TPS2, Terpene synthase 2 (A0A1V0E4A6; physiological direction left-to-right; experimental; PMID:29248443)

Literature: PMID:29248443
